Possible Homo sapiens genes, matched automatically to the figure's text: LRP5, LRP6, APC, CTNNB1, KEAP1, PTEN, STAT3

Caption: Major signaling pathways regulated by resveratrol. Resveratrol regulates key cellular pathways by (1) inhibiting Wnt/β-catenin signaling, which suppresses cell proliferation. (2) Activating the Nrf2/ARE pathway, enhancing antioxidant defenses. (3) Suppressing the PI3K/AKT pathway, leading to reduced glucose metabolism and increased cell death
Paper: Modulation of the PI3K/Akt signaling pathway by resveratrol in cancer: molecular mechanisms and therapeutic opportunity. Neda Hedayati, et al. Discov Oncol. 2025 Dec;16(NA). PMC12052642, F2
Pathway figure: Major signaling pathways regulated by resveratrol
